One subsystem of OptFlux repository model iOD907, a genome-scale metabolic model of Kluyveromyces lactis NRRL Y-1140: 6 reactions and 8 genes.

reaction | equation | compartment | EC | gene rule | PMID
R02262 C3 (L-Fuculose1-phosphate<=>Glyceronephosphate+(S)-Lactaldehyde) | C01099_L-Fuculose 1-phosphate_C6H13O8P <=> C00424 (S)-Lactaldehyde + C00111_Glycerone phosphate_C3H7O6P | cytoplasmic | 4.1.2.17 | MUG14_KLULA_KLLA0B12980g | -
R00875 C3 (D-Sorbitol+NAD+<=>D-Fructose+NADH+H+) | C00003 NAD+ + C00794 D-Sorbitol <=> C00095 D-Fructose + C00004 NADH + C00080 H+ | cytoplasmic | 1.1.1.14, 1.1.1.15 | SOR1_KLULA_KLLA0D05511g | -
R00867 C3 (ATP+D-Fructose=>ADP+beta-D-Fructose6-phosphate) | C00002 ATP + C00095 D-Fructose => C05345_beta-D-Fructose 6-phosphate_C6H13O9P + C00008 ADP | cytoplasmic | 2.7.1.1, 2.7.1.4 | RAG5_KLLA0D11352g | -
R02732 C3 (ATP+beta-D-Fructose6-phosphate=>ADP+beta-D-Fructose2,6-bisphosphate) | C00002 ATP + C05345_beta-D-Fructose 6-phosphate_C6H13O9P => C00665_beta-D-Fructose 2,6-bisphosphate_C6H14O12P2 + C00008 ADP | cytoplasmic | 2.7.1.105 | PFK26_KLULA_KLLA0F03773g or PFK27_KLULA_KLLA0E07107g or YLR345W_KLULA_KLLA0B05709g | -
R02731 C3 (beta-D-Fructose2,6-bisphosphate+H2O=>beta-D-Fructose6-phosphate+Orthophosphate) | C00001 H2O + C00665_beta-D-Fructose 2,6-bisphosphate_C6H14O12P2 => C05345_beta-D-Fructose 6-phosphate_C6H13O9P + C00009 Orthophosphate | cytoplasmic | 3.1.3.46 | FBP26_KLULA_KLLA0B07513g or YLR345W_KLULA_KLLA0B05709g | -
R00887 C3 (GDP-mannose<=>GDP+Mannan) | C00096 GDP-mannose <=> C00035 GDP + C00464_Mannan | cytoplasmic | - | ANP1_KLULA_KLLA0E22155g | -

Genes: MUG14_KLULA_KLLA0B12980g, FBP26_KLULA_KLLA0B07513g, YLR345W_KLULA_KLLA0B05709g, SOR1_KLULA_KLLA0D05511g, RAG5_KLLA0D11352g, PFK26_KLULA_KLLA0F03773g, PFK27_KLULA_KLLA0E07107g, ANP1_KLULA_KLLA0E22155g

Subsystem: Fructose and mannose metabolism